Enzyme: glycerol-3-phosphate cytidylyltransferase
EC 2.7.7.39
Class: Transferases > Transferring phosphorus-containing groups > Nucleotidyltransferases
Systematic name: CTP:sn-glycerol-3-phosphate cytidylyltransferase
Also called: CDP-glycerol pyrophosphorylase; cytidine diphosphoglycerol pyrophosphorylase; cytidine diphosphate glycerol pyrophosphorylase; CTP:glycerol 3-phosphate cytidylyltransferase; Gro-PCT; tagD (gene name); tarD (gene name)

Reaction
* CTP + sn-glycerol 3-phosphate = diphosphate + CDP-glycerol

Reactions in KEGG
* CTP + sn-Glycerol 3-phosphate <=> Diphosphate + CDP-glycerol (R00856)

Substrates
* CTP; sn-glycerol 3-phosphate

Products
* diphosphate; CDP-glycerol

Pathways
* Glycerophospholipid metabolism (map00564)

Comment
* Involved in the biosynthesis of teichoic acid linkage units in bacterial cell walls.

Orthologs
* glycerol-3-phosphate cytidylyltransferase (tagD, K00980)

History
* EC 2.7.7.39 created 1972

References
* SHAW DR. Pyrophosphorolysis and enzymic synthesis of cytidine diphosphate glycerol and cytidine diphosphate ribitol. Biochem J 82:297-312 (1962) PMID:13911452
* Park YS et al. Expression, purification, and characterization of CTP:glycerol-3-phosphate cytidylyltransferase from Bacillus subtilis. J Biol Chem 268:16648-54 (1993) PMID:8393871
* Sanker S et al. Negative cooperativity of substrate binding but not enzyme activity in wild-type  and mutant forms of CTP:glycerol-3-phosphate cytidylyltransferase. J Biol Chem 276:37922-8 (2001) PMID:11487587
* Badurina DS et al. CTP:glycerol 3-phosphate cytidylyltransferase (TarD) from Staphylococcus aureus catalyzes the cytidylyl transfer via an ordered Bi-Bi reaction mechanism with micromolar K(m) values. Biochim Biophys Acta 1646:196-206 (2003) PMID:12637027
* Pattridge KA et al. Glycerol-3-phosphate cytidylyltransferase. Structural changes induced by binding of CDP-glycerol and the role of lysine residues in catalysis. J Biol Chem 278:51863-71 (2003) PMID:14506262
